Possible Homo sapiens genes, matched automatically to the figure's text: TAM, IL1B, CXCL12, CCL20

Caption: Role of TGF-β, IL-6, and IL-1β signaling pathways in PDAC EMT. a TGF-β signaling pathway can be SMAD-dependent or independent. In SMAD-dependent setting, TGF-β binds its receptor complex (TGF-β receptors I/II dimer) and phosphorylate SMAD proteins and subsequently transported into the nucleus to induce EMT-TFs. Activation of TGFR can also engage MAPK and NF-kB signaling to transactivate EMT-TFs. b Engagement of the IL-6R activates JAK kinases which phospho-activate STAT3 transcription factor, leading to upregulation of EMT-TFs. c Activation of IL-1R engages IRAK4-TAK1 and the downstream NF-κB, JNK, and p38 MAPK cascades to promote EMT
Paper: Beyond just a tight fortress: contribution of stroma to epithelial-mesenchymal transition in pancreatic cancer. Ashenafi Bulle, et al. Signal Transduct Target Ther. 2020;5:249. PMC7596088, Fig 3
Pathway figure: Role of TGFB, IL-6, and IL-1B signaling pathways in PDAC EMT
